L-histidine biosynthesis in Trichoderma harzianum (Hypocrea lixii)

Class: Amino-acid biosynthesis

Sub-pathway: L-histidine from 5-phospho-alpha-D-ribose 1-diphosphate
Step 6 of 9: Imidazoleglycerol-phosphate dehydratase, gene his3, UniProt P34041, EC 4.2.1.19
  D-erythro-1-(imidazol-4-yl)glycerol 3-phosphate = 3-(imidazol-4-yl)-2-oxopropyl phosphate + H2O [RHEA:11040]
